1-16:0-2-18:3-phosphatidylserine (cpd25183) in ModelSEED biochemistry

formula C40H71NO10P, charge -1, mass 757.0; SMILES CC/C=C\C/C=C\C/C=C\CCCCCCCC(=O)O[C@H](COC(=O)CCCCCCCCCCCCCCC)COP(=O)([O-])OC[C@H]([NH3+])C(=O)[O-]; InChIKey GRXQVLCZJYBDDD-HPYWTVDESA-M

Synonyms: 1-hexadecanoyl-2-(9Z,12Z,15Z-octadecatrienoyl)-sn-glycero-3-phosphoserine; 16:0-18:3-PS; phosphatidyl-L-serine (1-16:0-2-18:3)

MetaCyc CPD-8334

Formed in:
- H2O [inside] + ATP [inside] + 1-16:0-2-18:3-phosphatidylserine [inside] => ADP [inside] + Phosphate [inside] + H+ [inside] + 1-16:0-2-18:3-phosphatidylserine [outside] (rxn18271, EC 3.6.3.1)
- L-Serine + 1-16:0-2-18:3-phosphatidylethanolamine <=> Aminoethanol + 1-16:0-2-18:3-phosphatidylserine (rxn23679, EC 2.7.8.29)
Consumed in:
- H+ + 1-16:0-2-18:3-phosphatidylserine => CO2 + 1-16:0-2-18:3-phosphatidylethanolamine (rxn36962, EC 4.1.1.65)